sintGEM: Gluconeogenesis
Organism: Sungouiella intermedia
70 reactions and 35 genes.

1. 3-methyl-2-oxobutanoate decarboxylase (r_0062), EC 4.1.1.-, 4.1.1.1, 4.1.1.43, 4.1.1.74
   3-methyl-2-oxobutanoate + H+ → carbon dioxide + isobutyraldehyde  (cytoplasm)
   Genes: YDL080C [Seq_3511] or YDL080C [Seq_5169]
   Evidence: PMID 12902239
   MetaNetX MNXR94922

2. aldehyde dehydrogenase (isobutyl alcohol, NAD) (r_0182), EC 1.1.1.-, 1.1.1.1, 1.1.1.284
   H+ + isobutyraldehyde + NADH → isobutanol + NAD  (cytoplasm)
   Genes: YMR083W [Seq_1427] or YMR083W [Seq_4855] or YMR083W [Seq_5413] or YDL168W [Seq_594]
   Evidence: PMID 12702265
   MetaNetX MNXR95718

3. aldehyde dehydrogenase (isobutyl alcohol, NADP) (r_0184), EC 1.1.1.2
   H+ + isobutyraldehyde + NADPH → isobutanol + NADP(+)  (cytoplasm)
   Genes: YCR105W [Seq_4456] or YCR105W [Seq_461]
   Evidence: PMID 11742541, 12423374
   MetaNetX MNXR95719

4. aldehyde dehydrogenase (acetaldehyde, NADP) (r_0173), EC 1.2.1.4
   acetaldehyde + H2O + NADP(+) → acetate + 2 H+ + NADPH  (cytoplasm)
   Genes: YER073W [Seq_3997]
   Evidence: PMID 15256563
   KEGG R00711; MetaNetX MNXR95750

5. acetyl-CoA synthetase (r_0112), EC 6.2.1.1
   acetate + ATP + coenzyme A → acetyl-CoA + AMP + diphosphate  (cytoplasm)
   Genes: YAL054C [Seq_5400] or YAL054C [Seq_924]
   Evidence: PMID 8910545
   KEGG R00235; MetaNetX MNXR95413

6. aldehyde dehydrogenase (indole-3-acetaldehyde, NADP) (r_0177), EC 1.2.1.4
   H2O + indol-3-ylacetaldehyde + NADP(+) → 2 H+ + indole-3-acetate + NADPH  (cytoplasm)
   Genes: YER073W [Seq_3997]
   MetaNetX MNXR95746

7. 3-methyl-2-oxopentanoate decarboxylase (r_0064), EC 4.1.1.-, 4.1.1.1, 4.1.1.43, 4.1.1.74
   (S)-3-methyl-2-oxopentanoate + H+ → 2-methylbutanal + carbon dioxide  (cytoplasm)
   Genes: YDL080C [Seq_3511] or YDL080C [Seq_5169]
   Evidence: PMID 12902239
   KEGG R03894; MetaNetX MNXR94925

8. aldehyde dehydrogenase (2-methylbutanol, NAD) (r_0166), EC 1.1.1.-, 1.1.1.1, 1.1.1.284
   2-methylbutanal + H+ + NADH → 2-methylbutanol + NAD  (cytoplasm)
   Genes: YMR083W [Seq_1427] or YMR083W [Seq_4855] or YMR083W [Seq_5413] or YDL168W [Seq_594]
   Evidence: PMID 12702265
   MetaNetX MNXR95716

9. aldehyde dehydrogenase (2-methylbutanol, NADP) (r_0168), EC 1.1.1.-, 1.1.1.2
   2-methylbutanal + H+ + NADPH → 2-methylbutanol + NADP(+)  (cytoplasm)
   Genes: YOR120W [Seq_1351] or YCR105W [Seq_4456] or YCR105W [Seq_461] or YOR120W [Seq_4948] or YOR120W [Seq_5221]
   Evidence: PMID 12210903, 12423374
   MetaNetX MNXR95717

10. 4-methyl-2-oxopentanoate decarboxylase (r_0072), EC 4.1.1.-
   4-methyl-2-oxopentanoate + H+ → 3-methylbutanal + carbon dioxide  (cytoplasm)
   Genes: YDL080C [Seq_3511] or YDL080C [Seq_5169]
   Evidence: PMID 12902239
   MetaNetX MNXR95033

11. aldehyde dehydrogenase (isoamyl alcohol, NAD) (r_0179), EC 1.1.1.-, 1.1.1.1, 1.1.1.284
   3-methylbutanal + H+ + NADH → isoamylol + NAD  (cytoplasm)
   Genes: YMR083W [Seq_1427] or YMR083W [Seq_4855] or YMR083W [Seq_5413] or YDL168W [Seq_594]
   Evidence: PMID 12702265
   KEGG R05685; MetaNetX MNXR95720

12. aldehyde dehydrogenase (isoamyl alcohol, NADP) (r_0181), EC 1.1.1.2
   3-methylbutanal + H+ + NADPH → isoamylol + NADP(+)  (cytoplasm)
   Genes: YCR105W [Seq_4456] or YCR105W [Seq_461]
   Evidence: PMID 11742541, 12423374
   KEGG R05686; MetaNetX MNXR95721

13. acetyl-CoA synthetase nuclear (r_0114), EC 6.2.1.1
   acetate + ATP + coenzyme A → acetyl-CoA + AMP + diphosphate  (nucleus)
   Genes: YAL054C [Seq_5400] or YAL054C [Seq_924]
   Evidence: PMID 16857587
   KEGG R00235; MetaNetX MNXR95413

14. mitochondrial alcohol dehydrogenase (r_0165), EC 1.1.1.1
   acetaldehyde + H+ + NADH → ethanol + NAD  (mitochondrion)
   Genes: YMR083W [Seq_1427] or YMR083W [Seq_4855] or YMR083W [Seq_5413]
   Evidence: PMID 12499363
   KEGG R00754; MetaNetX MNXR95725

15. aldehyde dehydrogenase (2-methylbutanol, NAD) (r_0167), EC 1.1.1.1
   2-methylbutanal + H+ + NADH → 2-methylbutanol + NAD  (mitochondrion)
   Genes: YMR083W [Seq_1427] or YMR083W [Seq_4855] or YMR083W [Seq_5413]
   Evidence: PMID 12499363
   MetaNetX MNXR95716

16. aldehyde dehydrogenase (2-phenylethanol, NAD) (r_0169), EC 1.1.1.-, 1.1.1.1, 1.1.1.284
   H+ + NADH + phenylacetaldehyde → 2-phenylethanol + NAD  (cytoplasm)
   Genes: YMR083W [Seq_1427] or YMR083W [Seq_4855] or YMR083W [Seq_5413] or YDL168W [Seq_594]
   Evidence: PMID 12702265
   KEGG R02611; MetaNetX MNXR95722

17. aldehyde dehydrogenase (2-phenylethanol, NAD) (r_0170), EC 1.1.1.1
   H+ + NADH + phenylacetaldehyde → 2-phenylethanol + NAD  (mitochondrion)
   Genes: YMR083W [Seq_1427] or YMR083W [Seq_4855] or YMR083W [Seq_5413]
   Evidence: PMID 12499363
   KEGG R02611; MetaNetX MNXR95722

18. aldehyde dehydrogenase (2-phenylethanol, NADP) (r_0171), EC 1.1.1.2
   H+ + NADPH + phenylacetaldehyde → 2-phenylethanol + NADP(+)  (cytoplasm)
   Genes: YCR105W [Seq_4456] or YCR105W [Seq_461]
   Evidence: PMID 11742541, 12423374
   MetaNetX MNXR95723

19. aldehyde dehydrogenase (3-aminopropanal, NAD) (r_0172), EC 1.2.1.3
   3-aminopropanal + H2O + NAD → beta-alanine + 2 H+ + NADH  (cytoplasm)
   Genes: YMR110C [Seq_5250] or YMR170C [Seq_3263]
   Evidence: PMID 12586697
   MetaNetX MNXR95748

20. aldehyde dehydrogenase (acetylaldehyde, NAD) (r_0174), EC 1.2.1.5
   acetaldehyde + H2O + NAD → acetate + 2 H+ + NADH  (mitochondrion)
   Genes: YER073W [Seq_3997]
   Evidence: PMID 15256563
   KEGG R00710; MetaNetX MNXR95749

21. acetyl-CoA synthetase (r_0113), EC 6.2.1.1
   acetate + ATP + coenzyme A → acetyl-CoA + AMP + diphosphate  (mitochondrion)
   Genes: YAL054C [Seq_5400] or YAL054C [Seq_924]
   KEGG R00235; MetaNetX MNXR95413

22. aldehyde dehydrogenase (acetylaldehyde, NADP) (r_0175), EC 1.2.1.5
   acetaldehyde + H2O + NADP(+) → acetate + 2 H+ + NADPH  (mitochondrion)
   Genes: YER073W [Seq_3997]
   Evidence: PMID 15256563
   KEGG R00711; MetaNetX MNXR95750

23. aldehyde dehydrogenase (indole-3-acetaldehyde, NAD) (r_0176), EC 1.2.1.5
   H2O + indol-3-ylacetaldehyde + NAD → 2 H+ + indole-3-acetate + NADH  (mitochondrion)
   Genes: YER073W [Seq_3997]
   KEGG R02678; MetaNetX MNXR95744

24. aldehyde dehydrogenase (indole-3-acetaldehyde, NADP) (r_0178), EC 1.2.1.5
   H2O + indol-3-ylacetaldehyde + NADP(+) → 2 H+ + indole-3-acetate + NADPH  (mitochondrion)
   Genes: YER073W [Seq_3997]
   Evidence: PMID 9675847
   MetaNetX MNXR95746

25. aldehyde dehydrogenase (isoamyl alcohol, NAD) (r_0180), EC 1.1.1.1
   3-methylbutanal + H+ + NADH → isoamylol + NAD  (mitochondrion)
   Genes: YMR083W [Seq_1427] or YMR083W [Seq_4855] or YMR083W [Seq_5413]
   Evidence: PMID 12499363
   KEGG R05685; MetaNetX MNXR95720

26. aldehyde dehydrogenase (isobutyl alcohol, NAD) (r_0183), EC 1.1.1.1
   H+ + isobutyraldehyde + NADH → isobutanol + NAD  (mitochondrion)
   Genes: YMR083W [Seq_1427] or YMR083W [Seq_4855] or YMR083W [Seq_5413]
   Evidence: PMID 12499363
   MetaNetX MNXR95718

27. aldehyde dehydrogenase (phenylacetaldehyde, NAD) (r_0185), EC 1.2.1.3
   H2O + NAD + phenylacetaldehyde → 2 H+ + NADH + phenylacetic acid  (cytoplasm)
   Genes: YMR170C [Seq_3263]
   Evidence: PMID 8801420
   KEGG R02536; MetaNetX MNXR95743

28. aldehyde dehydrogenase (tryptophol, NAD) (r_0187), EC 1.1.1.1
   H+ + indol-3-ylacetaldehyde + NADH → NAD + tryptophol  (mitochondrion)
   Genes: YMR083W [Seq_1427] or YMR083W [Seq_4855] or YMR083W [Seq_5413]
   Evidence: PMID 12499363
   KEGG R02679; MetaNetX MNXR95724

29. Aminobutyraldehyde dehydrogenase (r_0201), EC 1.2.1.5
   4-aminobutanal + H2O + NAD → gamma-aminobutyrate + 2 H+ + NADH  (mitochondrion)
   Genes: YER073W [Seq_3997]
   KEGG R02549; MetaNetX MNXR95191

30. D-fructose 1-phosphate D-glyceraldehyde-3-phosphate-lyase (r_0322), EC 4.1.2.13
   D-fructose 1-phosphate ⇌ D-glyceraldehyde + dihydroxyacetone phosphate  (cytoplasm)
   Genes: YKL060C [Seq_4943]
   KEGG R02568; MetaNetX MNXR99460

31. fructose-bisphosphate aldolase (r_0450), EC 4.1.2.13
   D-fructose 1,6-bisphosphate ⇌ dihydroxyacetone phosphate + glyceraldehyde 3-phosphate  (cytoplasm)
   Genes: YKL060C [Seq_4943]
   Evidence: PMID 8435847
   MetaNetX MNXR124532

32. sedoheptulose 1,7-bisphosphate D-glyceraldehyde-3-phosphate-lyase (r_0990), EC 4.1.2.13
   sedoheptulose 1,7-bisphosphate ⇌ D-erythrose 4-phosphate + dihydroxyacetone phosphate  (cytoplasm)
   Genes: YKL060C [Seq_4943]
   KEGG R01829; MetaNetX MNXR99461

33. triose-phosphate isomerase (r_1054), EC 5.3.1.1
   dihydroxyacetone phosphate ⇌ glyceraldehyde 3-phosphate  (cytoplasm)
   Genes: YDR050C [Seq_4983]
   Evidence: PMID 6759603
   MetaNetX MNXR104918

34. glyceraldehyde-3-phosphate dehydrogenase (r_0486), EC 1.2.1.12
   glyceraldehyde 3-phosphate + NAD + phosphate ⇌ 1,3-bisphospho-D-glycerate + H+ + NADH  (cytoplasm)
   Genes: YJR009C [Seq_1373] or YJR009C [Seq_784]
   Evidence: PMID 3905788
   MetaNetX MNXR100040

35. diphosphoglyceromutase (r_0356), EC 5.4.2.11
   1,3-bisphospho-D-glycerate ⇌ 2,3-bisphospho-D-glyceric acid + H+  (cytoplasm)
   Genes: YKL152C [Seq_4962]
   Evidence: PMID 6313356
   KEGG R01662; MetaNetX MNXR107112

36. phosphoglycerate kinase (r_0892), EC 2.7.2.3
   1,3-bisphospho-D-glycerate + ADP ⇌ 3-phosphonato-D-glycerate(3-) + ATP  (cytoplasm)
   Genes: YCR012W [Seq_1913]
   Evidence: PMID 6347186
   KEGG R01512; MetaNetX MNXR102538

37. phosphoglycerate mutase (r_0893), EC 5.4.2.11
   3-phosphonato-D-glycerate(3-) ⇌ 2-phospho-D-glyceric acid  (cytoplasm)
   Genes: YOR283W [Seq_1662] or YKL152C [Seq_4962]
   Evidence: PMID 3033435
   KEGG R01518; MetaNetX MNXR102547

38. enolase (r_0366), EC 4.2.1.11
   2-phospho-D-glyceric acid ⇌ H2O + phosphoenolpyruvate  (cytoplasm)
   Genes: YPL281C [Seq_118] or Seq_1398 or YPL281C [Seq_766]
   Evidence: PMID 7520111
   KEGG R00658; MetaNetX MNXR97932

39. pyruvate kinase (r_0962), EC 2.7.1.40
   ADP + H+ + phosphoenolpyruvate → ATP + pyruvate  (cytoplasm)
   Genes: YOR347C [Seq_5168]
   Evidence: PMID 6185493
   KEGG R00200; MetaNetX MNXR103371

40. pyruvate decarboxylase (r_0959), EC 4.1.1.-, 4.1.1.1, 4.1.1.43, 4.1.1.74
   H+ + pyruvate → acetaldehyde + carbon dioxide  (cytoplasm)
   Genes: YDL080C [Seq_3511] or YDL080C [Seq_5169]
   KEGG R00224; MetaNetX MNXR103379

41. acetaldehyde condensation (r_0095), EC 4.1.1.-, 4.1.1.1, 4.1.1.43, 4.1.1.74
   2 acetaldehyde → (R)-acetoin  (cytoplasm)
   Genes: YDL080C [Seq_3511] or YDL080C [Seq_5169]
   Evidence: PMID 12902239
   MetaNetX MNXR95211

42. pyruvate decarboxylase (acetoin-forming) (r_0960), EC 4.1.1.-, 4.1.1.1, 4.1.1.43, 4.1.1.74
   acetaldehyde + H+ + pyruvate → (R)-acetoin + carbon dioxide  (cytoplasm)
   Genes: YDL080C [Seq_3511] or YDL080C [Seq_5169]
   Evidence: PMID 12902239
   MetaNetX MNXR103380

43. alcohol dehydrogenase, (acetaldehyde to ethanol) (r_2115), EC 1.1.1.1
   acetaldehyde + H+ + NADH → ethanol + NAD  (cytoplasm)
   Genes: YMR083W [Seq_1427] or YMR083W [Seq_4855] or YMR083W [Seq_5413]
   Evidence: PMID 12499363
   KEGG R00754; MetaNetX MNXR95725

44. alcohol dehydrogenase (ethanol to acetaldehyde) (r_0163), EC 1.1.1.1
   ethanol + NAD → acetaldehyde + H+ + NADH  (cytoplasm)
   Genes: YMR083W [Seq_1427] or YMR083W [Seq_4855] or YMR083W [Seq_5413]
   Evidence: PMID 12702265
   KEGG R00754; MetaNetX MNXR95725

45. acetaldehyde dehydrogenase (r_2116), EC 1.2.1.3
   acetaldehyde + H2O + NAD → acetate + H+ + NADH  (cytoplasm)
   Genes: YMR110C [Seq_5250] or YMR170C [Seq_3263] or YER073W [Seq_3997]
   KEGG R00711; MetaNetX MNXR95750

46. formaldehyde dehydrogenase (r_0443), EC 1.1.1.-, 1.1.1.1, 1.1.1.284
   formaldehyde + glutathione + NAD → H+ + NADH + S-formylglutathione  (cytoplasm)
   Genes: YDL168W [Seq_594]
   MetaNetX MNXR99236

47. glycine cleavage system (r_0501), EC 1.4.4.2, 1.8.1.4, 2.1.2.10
   L-glycine + NAD + THF → 5,10-methylenetetrahydrofolate + ammonium + carbon dioxide + NADH  (mitochondrion)
   Genes: YAL044C [Seq_3000] and YDR019C [Seq_5046] and YFL018C [Seq_5119] and YMR189W [Seq_1684]

48. hexokinase (D-fructose:ATP) (r_0533), EC 2.7.1.1
   ATP + D-fructose → ADP + D-fructose 6-phosphate + H+  (cytoplasm)
   Genes: YLR446W [Seq_1160] or YGL253W [Seq_4642]
   KEGG R00760; MetaNetX MNXR106668

49. glucose-6-phosphate isomerase (r_0467), EC 5.3.1.9
   D-glucose 6-phosphate ⇌ D-fructose 6-phosphate  (cytoplasm)
   Genes: YBR196C [Seq_4227]
   Evidence: PMID 8435847
   KEGG R00771; MetaNetX MNXR106678

50. phosphofructokinase (r_0886), EC 2.7.1.11
   ATP + D-fructose 6-phosphate → ADP + D-fructose 1,6-bisphosphate + H+  (cytoplasm)
   Genes: YGR240C [Seq_1807] or YGR240C [Seq_4965]
   Evidence: PMID 3007939
   KEGG R00756; MetaNetX MNXR106666

51. fructose-bisphosphatase (r_0449), EC 3.1.3.11
   D-fructose 1,6-bisphosphate + H2O → D-fructose 6-phosphate + phosphate  (cytoplasm)
   Genes: YLR377C [Seq_2122]
   KEGG R00762; MetaNetX MNXR106670

52. hexokinase (D-glucose:ATP) (r_0534), EC 2.7.1.1, 2.7.1.2
   ATP + D-glucose → ADP + D-glucose 6-phosphate + H+  (cytoplasm)
   Genes: YLR446W [Seq_1160] or YDR516C [Seq_4734] or YGL253W [Seq_4642]
   Evidence: PMID 6394965
   KEGG R00299; MetaNetX MNXR100612

53. phosphoglucomutase (r_0888), EC 5.4.2.2
   D-glucose 6-phosphate ⇌ D-glucose 1-phosphate  (cytoplasm)
   Genes: YKL127W [Seq_2860]
   Evidence: PMID 18042468, 8119301
   KEGG R08639; MetaNetX MNXR102548

54. hexokinase (D-mannose:ATP) (r_0535), EC 2.7.1.1
   ATP + D-mannose → ADP + D-mannose 6-phosphate + H+  (cytoplasm)
   Genes: YLR446W [Seq_1160] or YGL253W [Seq_4642]
   KEGG R01326; MetaNetX MNXR95795

55. indole-3-pyruvate decarboxylase (r_0567), EC 4.1.1.-, 4.1.1.1, 4.1.1.43, 4.1.1.74
   H+ + indole-3-pyruvate → carbon dioxide + indol-3-ylacetaldehyde  (cytoplasm)
   Genes: YDL080C [Seq_3511] or YDL080C [Seq_5169]
   Evidence: PMID 12902239
   KEGG R01974; MetaNetX MNXR100837

56. aldehyde dehydrogenase (tryptophol, NAD) (r_0186), EC 1.1.1.-, 1.1.1.1, 1.1.1.284
   H+ + indol-3-ylacetaldehyde + NADH → NAD + tryptophol  (cytoplasm)
   Genes: YMR083W [Seq_1427] or YMR083W [Seq_4855] or YMR083W [Seq_5413] or YDL168W [Seq_594]
   Evidence: PMID 12702265
   KEGG R02679; MetaNetX MNXR95724

57. phosphoenolpyruvate carboxykinase (r_0884), EC 4.1.1.49
   ATP + oxaloacetate → ADP + carbon dioxide + phosphoenolpyruvate  (cytoplasm)
   Genes: YKR097W [Seq_2468]
   KEGG R00341; MetaNetX MNXR103099

58. phosphopentomutase (r_0907), EC 5.4.2.2, 5.4.2.7
   alpha-D-ribose 1-phosphate(2-) ⇌ ribose-5-phosphate  (cytoplasm)
   Genes: YKL127W [Seq_2860] or YMR278W [Seq_90]
   MetaNetX MNXR103115

59. tetrahydrofolate aminomethyltransferase (r_1030), EC 1.4.4.2, 1.8.1.4, 2.1.2.10
   5,10-methenyl-THF + H2O → 5-formyltetrahydrofolic acid + H+  (mitochondrion)
   Genes: YAL044C [Seq_3000] and YDR019C [Seq_5046] and YFL018C [Seq_5119] and YMR189W [Seq_1684]
   MetaNetX MNXR99614

60. UDPglucose 4-epimerase (r_1070), EC 5.1.3.2, 5.1.3.3
   UDP-D-glucose ⇌ UDP-D-galactose  (cytoplasm)
   Genes: YBR019C [Seq_2479] or YBR019C [Seq_3332]
   MetaNetX MNXR105057

61. glycine-cleavage complex (lipoamide) (r_0504), EC 1.4.4.2, 1.8.1.4, 2.1.2.10
   H+ + L-glycine + lipoamide → carbon dioxide + S(8)-aminomethyldihydrolipoamide  (mitochondrion)
   Genes: YAL044C [Seq_3000] and YDR019C [Seq_5046] and YFL018C [Seq_5119] and YMR189W [Seq_1684]
   MetaNetX MNXR100065

62. glycine-cleavage system (lipoamide) (r_0509), EC 1.4.4.2, 1.8.1.4, 2.1.2.10
   S(8)-aminomethyldihydrolipoamide + THF → 5,10-methylenetetrahydrofolate + ammonium + dihydrolipoamide  (mitochondrion)
   Genes: YAL044C [Seq_3000] and YDR019C [Seq_5046] and YFL018C [Seq_5119] and YMR189W [Seq_1684]

63. glycine-cleavage complex (lipoamide) (r_0505), EC 1.2.4.2, 1.4.4.2, 1.8.1.4, 2.1.2.10, 2.3.1.61
   dihydrolipoamide + NAD → H+ + lipoamide + NADH  (mitochondrion)
   Genes: (YAL044C [Seq_3000] and YDR019C [Seq_5046] and YFL018C [Seq_5119] and YMR189W [Seq_1684]) or (YDR148C [Seq_3016] and YFL018C [Seq_5119] and YIL125W [Seq_4922])
   KEGG R01698; MetaNetX MNXR100066

64. oxoglutarate dehydrogenase (lipoamide) (r_0832), EC 1.2.4.2, 1.8.1.4, 2.3.1.61
   2-oxoglutarate + H+ + lipoamide → carbon dioxide + S(8)-succinyldihydrolipoamide  (mitochondrion)
   Genes: YDR148C [Seq_3016] and YFL018C [Seq_5119] and YIL125W [Seq_4922]
   Evidence: PMID 10224250
   MetaNetX MNXR95657

65. oxoglutarate dehydrogenase (dihydrolipoamide S-succinyltransferase) (r_0831), EC 1.2.4.2, 1.8.1.4, 2.3.1.61
   coenzyme A + S(8)-succinyldihydrolipoamide → dihydrolipoamide + succinyl-CoA  (mitochondrion)
   Genes: YDR148C [Seq_3016] and YFL018C [Seq_5119] and YIL125W [Seq_4922]
   Evidence: PMID 2178788
   MetaNetX MNXR95656

66. glycine-cleavage complex (lipoylprotein) (r_0506), EC 1.4.4.2, 1.8.1.4, 2.1.2.10
   H+ + L-glycine + lipoylprotein → carbon dioxide + S(8)-aminomethyldihydrolipoylprotein  (mitochondrion)
   Genes: YAL044C [Seq_3000] and YDR019C [Seq_5046] and YFL018C [Seq_5119] and YMR189W [Seq_1684]
   KEGG R03425; MetaNetX MNXR100067

67. glycine-cleavage complex (lipoylprotein) (r_0507), EC 1.4.4.2, 1.8.1.4, 2.1.2.10
   S(8)-aminomethyldihydrolipoylprotein + THF → 5,10-methylenetetrahydrofolate + ammonium + dihydrolipoylprotein  (mitochondrion)
   Genes: YAL044C [Seq_3000] and YDR019C [Seq_5046] and YFL018C [Seq_5119] and YMR189W [Seq_1684]

68. glycine-cleavage complex (lipoylprotein) (r_0508), EC 1.4.4.2, 1.8.1.4, 2.1.2.10
   dihydrolipoylprotein + NAD → H+ + lipoylprotein + NADH  (mitochondrion)
   Genes: YAL044C [Seq_3000] and YDR019C [Seq_5046] and YFL018C [Seq_5119] and YMR189W [Seq_1684]
   KEGG R03815; MetaNetX MNXR100069

69. phosphofructokinase (s7p) (r_0887), EC 2.7.1.11
   ATP + sedoheptulose 7-phosphate → ADP + H+ + sedoheptulose 1,7-bisphosphate  (cytoplasm)
   Genes: YGR240C [Seq_1807] or YGR240C [Seq_4965]
   KEGG R01843; MetaNetX MNXR102510

70. sedoheptulose bisphosphatase (r_2126), EC 3.1.3.37
   sedoheptulose 1,7-bisphosphate → phosphate + sedoheptulose 7-phosphate  (cytoplasm)
   Genes: YKR043C [Seq_1778]
   Evidence: PMID 21663798, 22672422
   KEGG R01845; MetaNetX MNXR104279

Genes: YDL080C, YAL054C, YMR083W, YDL168W, YOR120W, YCR105W, YMR110C, YMR170C, YER073W, YKL060C, YKL152C, YPL281C, Seq_1398, YLR377C, YBR196C, YJR009C, YAL044C, YDR019C, YFL018C, YMR189W, YDR148C, YIL125W, YLR446W, YGL253W, YDR516C, YKR097W, YGR240C, YKL127W, YCR012W, YOR283W, YMR278W, YOR347C, YDR050C, YBR019C, YKR043C